EC 2.6.1.49: dihydroxyphenylalanine transaminase

Other names: dihydroxyphenylalanine aminotransferase; DOPA aminotransferase
Class: Transferases (EC 2.-.-.-) > Transferring nitrogenous groups (EC 2.6.-.-) > Transaminases (EC 2.6.1.-)
Reaction catalysed:
- L-dopa + 2-oxoglutarate = 3-(3,4-dihydroxyphenyl)pyruvate + L-glutamate
Rhea reactions: L-dopa + 2-oxoglutarate = 3-(3,4-dihydroxyphenyl)pyruvate + L-glutamate (RHEA:15273)
